A biochemical reaction

Equation:
[(1R)-2,2,3-Trimethyl-5-oxocyclopent-3-enyl]acetate + ATP + CoA <=> AMP + Diphosphate + [(1R)-2,2,3-Trimethyl-5-oxocyclopent-3-enyl]acetyl-CoA

Compounds:
  ATP (C00002, C10H16N5O13P3)
  CoA (C00010, C21H36N7O16P3S)
  Diphosphate (C00013, H4P2O7)
  AMP (C00020, C10H14N5O7P)
  [(1R)-2,2,3-Trimethyl-5-oxocyclopent-3-enyl]acetyl-CoA (C07160, C31H48N7O18P3S)
  [(1R)-2,2,3-Trimethyl-5-oxocyclopent-3-enyl]acetate (C20271, C10H14O3)

Substrate-product pairs:
  CoA / [(1R)-2,2,3-Trimethyl-5-oxocyclopent-3-enyl]acetyl-CoA (RC00004)
  [(1R)-2,2,3-Trimethyl-5-oxocyclopent-3-enyl]acetyl-CoA / [(1R)-2,2,3-Trimethyl-5-oxocyclopent-3-enyl]acetate (RC00014)

Pathways:
  Pinene, camphor and geraniol degradation (map00907)
  Microbial metabolism in diverse environments (map01120)

Name of this reaction: [(1R)-2,2,3-trimethyl-5-oxocyclopent-3-enyl]acetate:CoA ligase (AMP-forming)
KEGG reaction R10003

Enzymes:
  (2,2,3-trimethyl-5-oxocyclopent-3-enyl)acetyl-CoA synthase (EC 6.2.1.38)

Cross-references:
  RHEA: 33422
